Magoh-Y14 complex (Magoh-Y14 complex [nucleoplasm])
Signalling relations curated in SPIKE. Organism: Homo sapiens.
Generated from Reactome Magoh_Y14_complex__nucleoplasm_1

- Complex with members: RBM8A, MAGOH
- Member of: EJC complex (complex)